Pathway figure: Aerobic biosynthesis of adenosylcobyrinic acid a,c-diamide from uroporphyrinogen III
Paper: Biosynthesis of the modified tetrapyrroles—the pigments of life. Donald A. Bryant, et al. J Biol Chem. 2020 May 15;295(20):6888-6925. PMC7242693, F5
Text mining of the figure suggests these Homo sapiens genes: COBL, TH, WAS

Caption: The aerobic biosynthesis of adenosylcobyrinic acid a,c-diamide from uroporphyrinogen III. The individual steps along the aerobic route for cobalamin synthesis are shown. Initially, uroporphyrinogen III undergoes three methylation steps at C2, C7, and C20, before hydroxylation at the C20 position generates precorrin-3B, a masked pinacol that is primed for ring contraction through rearrangement. The contraction is mediated by CobJ, which also methylates at C17. More methylations, a decarboxylation, and a mutase reaction generate the orange-colored hydrogenobyrinic acid (HBA) intermediate. Cobalt insertion followed by adenosylation and amidation of the side chains generates adenosylcobyrinic acid a,c-diamide, the point where the aerobic and anaerobic (see and ) pathways rejoin. The gray shading surrounding Uroporphyrinogen III coordinates with other pathway figures and the summary in .
